CYFIP2: pathway-derived functional interactions
Reactome functional interaction network. Organism: Homo sapiens.

CYFIP2 acts on [activation, same complex, shared input] ACTR2, ACTR3, ARPC1B, ARPC2, ARPC3, ARPC4, ARPC5.
CYFIP2 acts on [activation, same complex] WASF2.
CYFIP2 acts on [activation] DIAPH1.
CYFIP2 inhibits (-) [inhibition] DIAPH3.
CYFIP2 is acted on by [activation, catalysis] ABL1.
CYFIP2 is acted on by [activation, same complex, shared input] BAIAP2, RAC1.
CYFIP2 is acted on by [catalysis] MAPK1, MAPK3.
CYFIP2 is functionally linked, without direction, to [same complex, shared input] ABI1, ACTB, ACTG1, ARPC1A, NCKAP1.
CYFIP2 is functionally linked, without direction, to [same complex] ABI2, BRK1, NCKAP1L, WASF1.